SOST
Organism: Homo sapiens
Identifier: Q9BQB4
Protein name: Sclerostin

Regulation collected from pathway and interaction resources:
FOXO1 (Forkhead box protein O1) induces transcription of SOST [TFactS; PMID 19896444]
FOXO3 (Forkhead box protein O3) induces transcription of SOST [TFactS; PMID 19896444]
MEF2A (Myocyte-specific enhancer factor 2A) represses transcription of SOST [ExTRI, GEREDB, KEGG, TRRUST, DoRothEA confidence A; PMID 17696759]
MEF2C (Myocyte-specific enhancer factor 2C) represses transcription of SOST [KEGG, TRRUST, DoRothEA confidence A; PMID 17696759]
MEF2D (Myocyte-specific enhancer factor 2D) represses transcription of SOST [KEGG, TRRUST, DoRothEA confidence A; PMID 17696759]
MSX2 (Homeobox protein MSX-2) represses transcription of SOST [ExTRI, NTNU.Curated; PMID 21890009]
PAX6 (Paired box protein Pax-6) induces transcription of SOST [ExTRI, Pavlidis2021; PMID 23529217]
RUNX2 (Runt-related transcription factor 2) induces transcription of SOST [ExTRI, NTNU.Curated; PMID 14739291]
hsa-miR-218 targets the mRNA of SOST [miRTarBase; PMID 21501592, 23060446, 27738322]
hsa-miR-204-5p targets the mRNA of SOST [miRTarBase; PMID 23472141]

Intercellular roles and location: ecm, extracellular, intracellular, ligand, ligand regulator, secreted